Pathway figure: Metabolic Choreography of Maize Plants Treated with a Humic Substance-Based Biostimulant under Normal and Starved Conditions
Paper: A Metabolic Choreography of Maize Plants Treated with a Humic Substance-Based Biostimulant under Normal and Starved Conditions. Kgalaletso Othibeng, et al. Metabolites. 2021 Jun;11(6):403. PMC8235525, F2
Possible Homo sapiens genes, matched automatically to the figure's text: IMPACT, C3, MAL

Caption: A summary of metabolic pathway analysis generated using MetPA, pathway mapping and relative quantification of some altered amino acid, hormones, oxylipins and phenolic compounds. (A) The graph displaying the ‘metabolome view’ containing all the mapped pathways arranged by p-values on the y-axis and the pathway impact (differential significance) on the x-axis. (1) Isoquinoline alkaloid biosynthesis, (2) phenylalanine metabolism, (3) alpha-linolenic acid metabolism, (4) tryptophan metabolism, (5) glycine, serine and threonine metabolism, (6) cysteine and methionine metabolism, (7) aminoacyl-tRNA biosynthesis, (8) stilbenoid, diarylheptanoid and gingerol biosynthesis (9), refer to . (B) Linoleic metabolism. (C) Absolute quantification of selected hormones. (D) Serine biosynthesis. (E) Cysteine and methionine metabolism. (F) Carbon fixation in photosynthetic organisms. (G) Secondary metabolism, relative quantification of selected phenolics. Abbreviation: 3-PGA, 3-phosphoglyceric acid; 3-PHP, 3-phosphohydroxypyruvate; 3-PS, 3-phosphoserine; Mal, malate; Pyr, pyruvate; PEP, phosphoenolpyruvate. Other abbreviations are found in .
